Organism: Pseudomonas entomophila (strain DSM 28517 / CCUG 61470 / CECT 7985 / L48)

Sub-pathway: 5-amino-1-(5-phospho-D-ribosyl)imidazole-4-carboxamide from 5-amino-1-(5-phospho-D-ribosyl)imidazole-4-carboxylate
Step 1 of 2: Phosphoribosylaminoimidazole-succinocarboxamide synthase, gene purC (PSEEN4061), UniProt Q1I6H8, EC 6.3.2.6
  5-amino-1-(5-phospho-D-ribosyl)imidazole-4-carboxylate + L-aspartate + ATP = (2S)-2-[5-amino-1-(5-phospho-beta-D-ribosyl)imidazole-4-carboxamido]succinate + ADP + phosphate + 2 H(+) [RHEA:22628]
  Evidence for the pathway: by sequence model

Sub-pathway: 5-formamido-1-(5-phospho-D-ribosyl)imidazole-4-carboxamide from 5-amino-1-(5-phospho-D-ribosyl)imidazole-4-carboxamide (10-formyl THF route)
Step 1 of 1: Bifunctional purine biosynthesis protein PurH, gene purH (PSEEN4863), UniProt Q1I4C1, EC 2.1.2.3, 3.5.4.10
  (6R)-10-formyltetrahydrofolate + 5-amino-1-(5-phospho-beta-D-ribosyl)imidazole-4-carboxamide = 5-formamido-1-(5-phospho-D-ribosyl)imidazole-4-carboxamide + (6S)-5,6,7,8-tetrahydrofolate [RHEA:22192]
  IMP + H2O = 5-formamido-1-(5-phospho-D-ribosyl)imidazole-4-carboxamide [RHEA:18445]
  Evidence for the pathway: by sequence model

Sub-pathway: IMP from 5-formamido-1-(5-phospho-D-ribosyl)imidazole-4-carboxamide
Step 1 of 1: Bifunctional purine biosynthesis protein PurH, gene purH (PSEEN4863), UniProt Q1I4C1, EC 2.1.2.3, 3.5.4.10
  (6R)-10-formyltetrahydrofolate + 5-amino-1-(5-phospho-beta-D-ribosyl)imidazole-4-carboxamide = 5-formamido-1-(5-phospho-D-ribosyl)imidazole-4-carboxamide + (6S)-5,6,7,8-tetrahydrofolate [RHEA:22192]
  IMP + H2O = 5-formamido-1-(5-phospho-D-ribosyl)imidazole-4-carboxamide [RHEA:18445]
  Evidence for the pathway: by sequence model

Sub-pathway: N(2)-formyl-N(1)-(5-phospho-D-ribosyl)glycinamide from N(1)-(5-phospho-D-ribosyl)glycinamide (formate route)
Step 1 of 1: Formate-dependent phosphoribosylglycinamide formyltransferase, gene purT (PSEEN4265), UniProt Q1I5Y3, EC 6.3.1.21
  N(1)-(5-phospho-beta-D-ribosyl)glycinamide + formate + ATP => N(2)-formyl-N(1)-(5-phospho-beta-D-ribosyl)glycinamide + ADP + phosphate + H(+) [RHEA:24829]
  Function: Involved in the de novo purine biosynthesis. Catalyzes the transfer of formate to 5-phospho-ribosyl-glycinamide (GAR), producing 5-phospho-ribosyl-N-formylglycinamide (FGAR). Formate is provided by PurU via hydrolysis of 10-formyl-tetrahydrofolate.
  Evidence for the pathway: by sequence model

Sub-pathway: 5-amino-1-(5-phospho-D-ribosyl)imidazole from N(2)-formyl-N(1)-(5-phospho-D-ribosyl)glycinamide
Step 2 of 2: Phosphoribosylformylglycinamidine cyclo-ligase, gene purM (PSEEN1370), UniProt Q1IDL2, EC 6.3.3.1
  2-formamido-N(1)-(5-O-phospho-beta-D-ribosyl)acetamidine + ATP = 5-amino-1-(5-phospho-beta-D-ribosyl)imidazole + ADP + phosphate + H(+) [RHEA:23032]
  Location: Cytoplasm
  Evidence for the pathway: by sequence model

Pathway: IMP biosynthesis via de novo pathway (purine metabolism) in Pseudomonas entomophila (strain DSM 28517 / CCUG 61470 / CECT 7985 / L48).
